Organism: Escherichia coli K-12
Cofactors: Magnesium
EC: 3.6.1.8
Copies in the complex: 2

Function:
Involved in nucleoside-triphosphate diphosphatase activity. Specific function unknown.

Reactions catalysed:
Deoxyuridine triphosphate + Water => Phosphate + Hydrogen Ion + dUMP

Enzyme or complex: nucleoside triphosphate pyrophosphohydrolase (Protein mazG, mazG, UniProt P0AEY3)